Reaction: 2 NADH (MNXM10) + ubiquinone-8 (MNXM1368798) = ubiquinol-8 (MNXM191) + 2 NAD(+) (MNXM8)
Not balanced or not checked.
Compounds:
- NADH (MNXM10; chebi:57945), C21H27N7O14P2, charge -2, SMILES NC(=O)C1=CN([C@@H]2O[C@H](COP(=O)([O-])OP(=O)([O-])OC[C@H]3O[C@@H](N4C=NC5=C4N=CN=C5N)[C@H](O)[C@@H]3O)[C@@H](O)[C@H]2O)C=CC1
- ubiquinone-8 (MNXM1368798; chebi:61683), C49H74O4, charge 0, SMILES COC1=C(OC)C(=O)C(C/C=C(\C)CC/C=C(\C)CC/C=C(\C)CC/C=C(\C)CC/C=C(\C)CC/C=C(\C)CC/C=C(\C)CCC=C(C)C)=C(C)C1=O
- ubiquinol-8 (MNXM191; chebi:61682), C49H76O4, charge 0, SMILES COC1=C(O)C(C)=C(C/C=C(\C)CC/C=C(\C)CC/C=C(\C)CC/C=C(\C)CC/C=C(\C)CC/C=C(\C)CC/C=C(\C)CCC=C(C)C)C(O)=C1OC
- NAD(+) (MNXM8; chebi:57540), C21H26N7O14P2, charge -1, SMILES NC(=O)C1=CC=C[N+]([C@@H]2O[C@H](COP(=O)([O-])OP(=O)([O-])OC[C@H]3O[C@@H](N4C=NC5=C4N=CN=C5N)[C@H](O)[C@@H]3O)[C@@H](O)[C@H]2O)=C1

The same reaction in each source database:
- ModelSEED: 2 NADH + Ubiquinone-8 = 2 NAD + Ubiquinol-8

Names: NADH dehydrogenase (quinone); NADH-DEHYDROGENASE-QUINONE-RXN.c.brachyexp.CPD-9956_UBIQUINONE-8
EC numbers: 1.6.99.5 (Transferred entry: 1.6.5.11)
Source identifiers: ModelSEED rxn39006
MetaNetX MNXR182679
